Vericiguat (JAN/USAN/INN)
KEGG drug D11051
Also called: Verquvo (TN)

[Properties]
- Formula: C19H16F2N8O2
- Exact mass: 426.1364
- Mol weight: 426.38

[Efficacy]
- Vasodilator, Guanylate cyclase activator

[Targets]
- GUCY1A
- GUCY1B

[Pathways of the targets]
- Vascular smooth muscle contraction (hsa04270)
- Platelet activation (hsa04611)

[Metabolism]
- Enzyme: UGT1A9; UGT1A1

[Class]
- Cardiovascular agent
- DG03006  Guanylate cyclase activator
- Metabolizing enzyme substrate
- DG02924  UGT substrate
- DG03183  UGT1A1 substrate
- DG03188  UGT1A9 substrate

[Classification]
- Anatomical Therapeutic Chemical (ATC) classification > C CARDIOVASCULAR SYSTEM > C01 CARDIAC THERAPY > C01D VASODILATORS USED IN CARDIAC DISEASES > C01DX Other vasodilators used in cardiac diseases > C01DX22 Vericiguat
- USP drug classification > Cardiovascular Agents > Vasodilators > Guanylate Cyclase (sGC) Stimulators > Vericiguat
- Therapeutic category of drugs in Japan > 2  Agents affecting individual organs > 21  Cardiovascular agents > 219  Miscellaneous > 2190  Miscellaneous
- Drug groups > Cardiovascular agent > DG03006  Guanylate cyclase activator
- Drug groups > Metabolizing enzyme substrate > DG02924  UGT substrate > DG03183  UGT1A1 substrate
- Drug groups > Metabolizing enzyme substrate > DG02924  UGT substrate > DG03188  UGT1A9 substrate
- Target-based classification of drugs > Enzymes > Lyases (EC4) > Phosphorus-oxygen lyases > GUCY1A
- Target-based classification of drugs > Enzymes > Lyases (EC4) > Phosphorus-oxygen lyases > GUCY1B
- New drug approvals in the USA [br08319.html] > New molecular entities and new therapeutic biological products
- New drug approvals in Europe [br08329.html] > European public assessment reports (EPAR) authorised medicine
- New drug approvals in Japan [br08318.html] > Drugs with new active ingredients
- New drug approvals in the USA, Europe and Japan [br08328.html] > Approval dates by FDA, EMA and PMDA
- Drug metabolizing enzymes and transporters [br08309.html] > Drug metabolizing enzymes

[Comment]
- Therapeutic category: 2190
- ATC code: C01DX22
- Product: D11051<JP/US>

[Cross-references]
- CAS: 1350653-20-1
- PubChem: 363669764
